Curated chemical-gene interactions, Comparative Toxicogenomics Database (part 13 of 20)
Organism: Mus musculus

- PPARA protein inhibits the reaction [the compound results in decreased expression of TAF13 mRNA] (PMID 19850644)
- PPARA protein inhibits the reaction [the compound results in decreased expression of TCEAL8 mRNA] (PMID 19850644)
- PPARA protein inhibits the reaction [the compound results in decreased expression of TIMM10 mRNA] (PMID 19850644)
- PPARA protein inhibits the reaction [the compound results in decreased expression of TIMM13 mRNA] (PMID 19850644)
- PPARA protein inhibits the reaction [the compound results in decreased expression of TIMM8A1 mRNA] (PMID 19850644)
- PPARA protein inhibits the reaction [the compound results in decreased expression of TIMM9 mRNA] (PMID 19850644)
- PPARA protein inhibits the reaction [the compound results in decreased expression of TM4SF4 mRNA] (PMID 19850644)
- PPARA protein inhibits the reaction [the compound results in decreased expression of TMEM141 mRNA] (PMID 19850644)
- PPARA protein inhibits the reaction [the compound results in decreased expression of TMEM37 mRNA] (PMID 19850644)
- PPARA protein inhibits the reaction [the compound results in decreased expression of TMSB10 mRNA] (PMID 19850644)
- PPARA protein inhibits the reaction [the compound results in decreased expression of TOB2 mRNA] (PMID 19850644)
- PPARA protein inhibits the reaction [the compound results in decreased expression of TRMT61A mRNA] (PMID 19850644)
- PPARA protein inhibits the reaction [the compound results in decreased expression of UNC50 mRNA] (PMID 19850644)
- PPARA protein inhibits the reaction [the compound results in decreased expression of VDAC3 mRNA] (PMID 19850644)
- PPARA protein inhibits the reaction [the compound results in increased expression of PRLR mRNA] (PMID 19850644)
- PPARA protein inhibits the reaction [the compound results in increased expression of PTER mRNA] (PMID 19850644)
- PPARA protein inhibits the reaction [the compound results in increased expression of RNF125 mRNA] (PMID 19850644)
- PPARA protein inhibits the reaction [the compound results in increased expression of S1PR1 mRNA] (PMID 19850644)
- PPARA protein inhibits the reaction [the compound results in increased expression of SEC14L2 mRNA] (PMID 19850644)
- PPARA protein inhibits the reaction [the compound results in increased expression of SNHG11 mRNA] (PMID 19850644)
- PPARA protein inhibits the reaction [the compound results in increased expression of TMEM59 mRNA] (PMID 19850644)
- PPARA protein inhibits the reaction [the compound results in increased expression of UBQLN1 mRNA] (PMID 19850644)
- PPARA protein inhibits the reaction [the compound results in increased expression of UGT1A9 mRNA] (PMID 19850644)
- PPARA protein inhibits the reaction [the compound results in increased expression of ZFP61 mRNA] (PMID 19850644)
- PPARA protein promotes the reaction [the compound results in decreased expression of PRODH mRNA] (PMID 19850644)
- PPARA protein promotes the reaction [the compound results in decreased expression of PTH1R mRNA] (PMID 19850644)
- PPARA protein promotes the reaction [the compound results in decreased expression of PXMP2 mRNA] (PMID 19850644)
- PPARA protein promotes the reaction [the compound results in decreased expression of RARRES2 mRNA] (PMID 19850644)
- PPARA protein promotes the reaction [the compound results in decreased expression of RDH5 mRNA] (PMID 19850644)
- PPARA protein promotes the reaction [the compound results in decreased expression of RGS16 mRNA] (PMID 19850644)
- PPARA protein promotes the reaction [the compound results in decreased expression of RNF207 mRNA] (PMID 19850644)
- PPARA protein promotes the reaction [the compound results in decreased expression of SCN2A mRNA] (PMID 19850644)
- PPARA protein promotes the reaction [the compound results in decreased expression of SCNN1A mRNA] (PMID 19850644)
- PPARA protein promotes the reaction [the compound results in decreased expression of SDC2 mRNA] (PMID 19850644)
- PPARA protein promotes the reaction [the compound results in decreased expression of SERPINA12 mRNA] (PMID 19850644)
- PPARA protein promotes the reaction [the compound results in decreased expression of SERPINA4-PS1 mRNA] (PMID 19850644)
- PPARA protein promotes the reaction [the compound results in decreased expression of SHROOM1 mRNA] (PMID 19850644)
- PPARA protein promotes the reaction [the compound results in decreased expression of SIGLEC5 mRNA] (PMID 19850644)
- PPARA protein promotes the reaction [the compound results in decreased expression of SLC22A7 mRNA] (PMID 19850644)
- PPARA protein promotes the reaction [the compound results in decreased expression of SLC25A12 mRNA] (PMID 19850644)
- PPARA protein promotes the reaction [the compound results in decreased expression of SLC2A2 mRNA] (PMID 19850644)
- PPARA protein promotes the reaction [the compound results in decreased expression of SLC2A9 mRNA] (PMID 19850644)
- PPARA protein promotes the reaction [the compound results in decreased expression of SLC37A4 mRNA] (PMID 19850644)
- PPARA protein promotes the reaction [the compound results in decreased expression of SLC43A1 mRNA] (PMID 19850644)
- PPARA protein promotes the reaction [the compound results in decreased expression of SLC50A1 mRNA] (PMID 19850644)
- PPARA protein promotes the reaction [the compound results in decreased expression of SLC6A12 mRNA] (PMID 19850644)
- PPARA protein promotes the reaction [the compound results in decreased expression of SLC8B1 mRNA] (PMID 19850644)
- PPARA protein promotes the reaction [the compound results in decreased expression of SLCO1A4 mRNA] (PMID 19850644)
- PPARA protein promotes the reaction [the compound results in decreased expression of SNX29 mRNA] (PMID 19850644)
- PPARA protein promotes the reaction [the compound results in decreased expression of SOX5 mRNA] (PMID 19850644)
- PPARA protein promotes the reaction [the compound results in decreased expression of SPNS2 mRNA] (PMID 19850644)
- PPARA protein promotes the reaction [the compound results in decreased expression of SPP2 mRNA] (PMID 19850644)
- PPARA protein promotes the reaction [the compound results in decreased expression of SPRED2 mRNA] (PMID 19850644)
- PPARA protein promotes the reaction [the compound results in decreased expression of SPRY4 mRNA] (PMID 19850644)
- PPARA protein promotes the reaction [the compound results in decreased expression of SULT1A1 mRNA] (PMID 19850644)
- PPARA protein promotes the reaction [the compound results in decreased expression of TKFC mRNA] (PMID 19850644)
- PPARA protein promotes the reaction [the compound results in decreased expression of TTC38 mRNA] (PMID 19850644)
- PPARA protein promotes the reaction [the compound results in decreased expression of UGP2 mRNA] (PMID 19850644)
- PPARA protein promotes the reaction [the compound results in decreased expression of UGT2B1 mRNA] (PMID 19850644)
- PPARA protein promotes the reaction [the compound results in decreased expression of URAD mRNA] (PMID 19850644)
- PPARA protein promotes the reaction [the compound results in decreased expression of USP17LD mRNA] (PMID 19850644)
- PPARA protein promotes the reaction [the compound results in increased expression of PPL mRNA] (PMID 19850644)
- PPARA protein promotes the reaction [the compound results in increased expression of PPP2R5C mRNA] (PMID 19850644)
- PPARA protein promotes the reaction [the compound results in increased expression of PSMD14 mRNA] (PMID 19850644)
- PPARA protein promotes the reaction [the compound results in increased expression of PSME1 mRNA] (PMID 19850644)
- PPARA protein promotes the reaction [the compound results in increased expression of QPCT mRNA] (PMID 19850644)
- PPARA protein promotes the reaction [the compound results in increased expression of RAB9 mRNA] (PMID 19850644)
- PPARA protein promotes the reaction [the compound results in increased expression of RAD51B mRNA] (PMID 19850644)
- PPARA protein promotes the reaction [the compound results in increased expression of RAET1D mRNA] (PMID 19850644)
- PPARA protein promotes the reaction [the compound results in increased expression of RALGPS2 mRNA] (PMID 19850644)
- PPARA protein promotes the reaction [the compound results in increased expression of RAPH1 mRNA] (PMID 19850644)
- PPARA protein promotes the reaction [the compound results in increased expression of RCAN2 mRNA] (PMID 19850644)
- PPARA protein promotes the reaction [the compound results in increased expression of RDH16 mRNA] (PMID 19850644)
- PPARA protein promotes the reaction [the compound results in increased expression of RDH9 mRNA] (PMID 19850644)
- PPARA protein promotes the reaction [the compound results in increased expression of RETSAT mRNA] (PMID 19850644)
- PPARA protein promotes the reaction [the compound results in increased expression of RFK mRNA] (PMID 19850644)
- PPARA protein promotes the reaction [the compound results in increased expression of ROGDI mRNA] (PMID 19850644)
- PPARA protein promotes the reaction [the compound results in increased expression of RPL35 mRNA] (PMID 19850644)
- PPARA protein promotes the reaction [the compound results in increased expression of RPS15A mRNA] (PMID 19850644)
- PPARA protein promotes the reaction [the compound results in increased expression of RPS24 mRNA] (PMID 19850644)
- PPARA protein promotes the reaction [the compound results in increased expression of RXYLT1 mRNA] (PMID 19850644)
- PPARA protein promotes the reaction [the compound results in increased expression of S100A10 mRNA] (PMID 19850644)
- PPARA protein promotes the reaction [the compound results in increased expression of S100A8 mRNA] (PMID 19850644)
- PPARA protein promotes the reaction [the compound results in increased expression of SAA1 mRNA] (PMID 19850644)
- PPARA protein promotes the reaction [the compound results in increased expression of SAA2 mRNA] (PMID 19850644)
- PPARA protein promotes the reaction [the compound results in increased expression of SAA3 mRNA] (PMID 19850644)
- PPARA protein promotes the reaction [the compound results in increased expression of SCD1 mRNA] (PMID 19850644)
- PPARA protein promotes the reaction [the compound results in increased expression of SCPEP1 mRNA] (PMID 19850644)
- PPARA protein promotes the reaction [the compound results in increased expression of SDS mRNA] (PMID 19850644)
- PPARA protein promotes the reaction [the compound results in increased expression of SEL1L3 mRNA] (PMID 19850644)
- PPARA protein promotes the reaction [the compound results in increased expression of SELPLG mRNA] (PMID 19850644)
- PPARA protein promotes the reaction [the compound results in increased expression of SERINC2 mRNA] (PMID 19850644)
- PPARA protein promotes the reaction [the compound results in increased expression of SERPINA7 mRNA] (PMID 19850644)
- PPARA protein promotes the reaction [the compound results in increased expression of SH3BGRL2 mRNA] (PMID 19850644)
- PPARA protein promotes the reaction [the compound results in increased expression of SLC25A20 mRNA] (PMID 19850644)
- PPARA protein promotes the reaction [the compound results in increased expression of SLC25A33 mRNA] (PMID 19850644)
- PPARA protein promotes the reaction [the compound results in increased expression of SLC27A1 mRNA] (PMID 19850644)
- PPARA protein promotes the reaction [the compound results in increased expression of SLC39A5 mRNA] (PMID 19850644)
- PPARA protein promotes the reaction [the compound results in increased expression of SLC41A2 mRNA] (PMID 19850644)
- PPARA protein promotes the reaction [the compound results in increased expression of SLC44A1 mRNA] (PMID 19850644)
- PPARA protein promotes the reaction [the compound results in increased expression of SLC44A3 mRNA] (PMID 19850644)
- PPARA protein promotes the reaction [the compound results in increased expression of SLC6A16 mRNA] (PMID 19850644)
- PPARA protein promotes the reaction [the compound results in increased expression of SLC6A9 mRNA] (PMID 19850644)
- PPARA protein promotes the reaction [the compound results in increased expression of SMAP1 mRNA] (PMID 19850644)
- PPARA protein promotes the reaction [the compound results in increased expression of SMS mRNA] (PMID 19850644)
- PPARA protein promotes the reaction [the compound results in increased expression of SNORD1C mRNA] (PMID 19850644)
- PPARA protein promotes the reaction [the compound results in increased expression of SNX7 mRNA] (PMID 19850644)
- PPARA protein promotes the reaction [the compound results in increased expression of SPC25 mRNA] (PMID 19850644)
- PPARA protein promotes the reaction [the compound results in increased expression of SPON2 mRNA] (PMID 19850644)
- PPARA protein promotes the reaction [the compound results in increased expression of SUMO1 mRNA] (PMID 19850644)
- PPARA protein promotes the reaction [the compound results in increased expression of SUOX mRNA] (PMID 19850644)
- PPARA protein promotes the reaction [the compound results in increased expression of TFPI2 mRNA] (PMID 19850644)
- PPARA protein promotes the reaction [the compound results in increased expression of THNSL2 mRNA] (PMID 19850644)
- PPARA protein promotes the reaction [the compound results in increased expression of TMA7 mRNA] (PMID 19850644)
- PPARA protein promotes the reaction [the compound results in increased expression of TMEM184A mRNA] (PMID 19850644)
- PPARA protein promotes the reaction [the compound results in increased expression of TMEM254 mRNA] (PMID 19850644)
- PPARA protein promotes the reaction [the compound results in increased expression of TMEM98 mRNA] (PMID 19850644)
- PPARA protein promotes the reaction [the compound results in increased expression of TMT1B mRNA] (PMID 19850644)
- PPARA protein promotes the reaction [the compound results in increased expression of TOR1AIP1 mRNA] (PMID 19850644)
- PPARA protein promotes the reaction [the compound results in increased expression of TTC3 mRNA] (PMID 19850644)
- PPARA protein promotes the reaction [the compound results in increased expression of TXNL1 mRNA] (PMID 19850644)
- PPARA protein promotes the reaction [the compound results in increased expression of UBE2L6 mRNA] (PMID 19850644)
- PPARA protein promotes the reaction [the compound results in increased expression of UCHL3 mRNA] (PMID 19850644)
- PPARA protein promotes the reaction [the compound results in increased expression of UCK1 mRNA] (PMID 19850644)
- PPARA protein promotes the reaction [the compound results in increased expression of UGDH mRNA] (PMID 19850644)
- PPARA protein promotes the reaction [the compound results in increased expression of UGT3A1 mRNA] (PMID 19850644)
- PPARA protein promotes the reaction [the compound results in increased expression of USF2 mRNA] (PMID 19850644)
- PPARA protein promotes the reaction [the compound results in increased expression of USP14 mRNA] (PMID 19850644)
- PPARA protein promotes the reaction [the compound results in increased expression of VEGFB mRNA] (PMID 19850644)
- PPARA protein promotes the reaction [the compound results in increased expression of VIM mRNA] (PMID 19850644)
- PPARA protein promotes the reaction [the compound results in increased expression of VMN1R37 mRNA] (PMID 19850644)
- PPARA protein promotes the reaction [the compound results in increased expression of VNN1 mRNA] (PMID 19850644)
- PPARA protein promotes the reaction [the compound results in increased expression of VNN3 mRNA] (PMID 19850644)
- PPARA protein promotes the reaction [the compound results in increased expression of WDR55 mRNA] (PMID 19850644)
- PPARA protein promotes the reaction [the compound results in increased expression of WDR72 mRNA] (PMID 19850644)
- PPARA protein promotes the reaction [the compound results in increased expression of YAF2 mRNA] (PMID 19850644)
- PPARA protein promotes the reaction [the compound results in increased expression of YBX1 mRNA] (PMID 19850644)
- PPARA protein promotes the reaction [the compound results in increased expression of ZSWIM7 mRNA] (PMID 19850644)
- PPARA protein promotes the reaction [the compound results in increased expression of ZWINT mRNA] (PMID 19850644)
- PPARA protein results in increased susceptibility to the compound (PMID 24811840)
- PPARA results in increased susceptibility to the compound (PMID 20123618, 21354252)
- [Tetrachlorodibenzodioxin co-treated with bisphenol A co-treated with 2,4,5,2',4',5'-hexachlorobiphenyl co-treated with the compound co-treated with Dietary Fats] results in increased expression of PPARA mRNA (PMID 23756648)
- [bisphenol A co-treated with the compound co-treated with Tetrachlorodibenzodioxin co-treated with 2,4,5,2',4',5'-hexachlorobiphenyl] promotes the reaction [[Dietary Sucrose co-treated with Dietary Fats] results in decreased expression of PPARG mRNA] (PMID 30722647)
- the compound binds to and results in increased activity of PPARG protein (PMID 33049310)
- [the compound co-treated with Chlorodiphenyl (54% Chlorine)] results in increased expression of PPARG mRNA (PMID 23804495)
- the compound promotes the reaction [Dietary Fats results in decreased expression of PPARG mRNA] (PMID 34303773)
- [Ethanol co-treated with the compound] results in increased expression of PPARG mRNA (PMID 32325186)
- [Streptozocin co-treated with Dietary Fats co-treated with the compound] results in decreased expression of PPARG protein (PMID 33484791)
- [diethyl phthalate co-treated with Dibutyl Phthalate co-treated with diisobutyl phthalate co-treated with the compound co-treated with butylbenzyl phthalate co-treated with diisononyl phthalate] results in decreased expression of PPARGC1A mRNA (PMID 37021957)
- Lycopene inhibits the reaction [the compound results in increased expression of PPARGC1A mRNA] (PMID 33908429)
- Lycopene inhibits the reaction [the compound results in increased expression of PPARGC1A protein] (PMID 33908429)
- [Tetrachlorodibenzodioxin co-treated with 2,4,5,2',4',5'-hexachlorobiphenyl co-treated with the compound co-treated with bisphenol A] results in increased expression of PPARGC1B mRNA (PMID 28433925)
- the compound inhibits the reaction [[Streptozocin co-treated with Dietary Fats] results in increased expression of PPFIA3 mRNA] (PMID 33484791)
- [Streptozocin co-treated with Dietary Fats co-treated with the compound] results in increased expression of PPY mRNA (PMID 33484791)
- [Streptozocin co-treated with the compound] results in decreased expression of PPY mRNA (PMID 31606821)
- [diethyl phthalate co-treated with the compound co-treated with diisononyl phthalate co-treated with Dibutyl Phthalate co-treated with diisobutyl phthalate co-treated with butylbenzyl phthalate] affects the expression of PRDM1 mRNA (PMID 39150890)
- Colforsin inhibits the reaction [the compound results in decreased expression of PRKACA protein] (PMID 33234378)
- the compound promotes the reaction [[Streptozocin co-treated with Dietary Fats co-treated with Dietary Sugars] results in decreased phosphorylation of PRKACA protein] (PMID 32303808)
- [diethyl phthalate co-treated with the compound co-treated with diisononyl phthalate co-treated with Dibutyl Phthalate co-treated with diisobutyl phthalate co-treated with butylbenzyl phthalate] affects the expression of PRKAR2B mRNA (PMID 39150890)
- [Dibutyl Phthalate co-treated with the compound co-treated with butylbenzyl phthalate] affects the expression of PRKD1 protein (PMID 38995844)
- Lycopene inhibits the reaction [the compound results in increased expression of PRKN mRNA] (PMID 36583613)
- Lycopene inhibits the reaction [the compound results in increased expression of PRKN protein] (PMID 36583613)
- the compound results in increased methylation of and results in decreased expression of PRKRA mRNA (PMID 34120004)
- [bisphenol A co-treated with the compound] results in decreased expression of PRL mRNA (PMID 22828881)
- [diethyl phthalate co-treated with the compound co-treated with diisononyl phthalate co-treated with Dibutyl Phthalate co-treated with diisobutyl phthalate co-treated with butylbenzyl phthalate] affects the expression of PROCR mRNA (PMID 39150890)
- the compound inhibits the reaction [[Streptozocin co-treated with Dietary Fats] results in increased expression of PROK2 mRNA] (PMID 33484791)
- [Dibutyl Phthalate co-treated with the compound co-treated with butylbenzyl phthalate] affects the expression of PRPF8 protein (PMID 38995844)
- the compound inhibits the reaction [[Streptozocin co-treated with Dietary Fats] results in increased expression of PRSS1 mRNA] (PMID 33484791)
- [Streptozocin co-treated with the compound] results in decreased expression of PRSS1 mRNA (PMID 31606821)
- [Streptozocin co-treated with the compound] results in decreased expression of PRSS2 mRNA (PMID 31606821)
- [diethyl phthalate co-treated with the compound co-treated with diisononyl phthalate co-treated with Dibutyl Phthalate co-treated with diisobutyl phthalate co-treated with butylbenzyl phthalate] affects the expression of PRSS23 mRNA (PMID 39150890)
- the compound inhibits the reaction [[Streptozocin co-treated with Dietary Fats] results in increased expression of PRTN3 mRNA] (PMID 33484791)
- [diethyl phthalate co-treated with the compound co-treated with diisononyl phthalate co-treated with Dibutyl Phthalate co-treated with diisobutyl phthalate co-treated with butylbenzyl phthalate] affects the expression of PRXL2A mRNA (PMID 39150890)
- [Streptozocin co-treated with Dietary Fats co-treated with the compound] results in increased expression of PSD2 mRNA (PMID 33484791)
- [the compound co-treated with Dibutyl Phthalate co-treated with butylbenzyl phthalate co-treated with 4-nonylphenol co-treated with 4-tert-octylphenol] results in increased expression of PSMB4 mRNA (PMID 30698749)
- [Tetrachlorodibenzodioxin co-treated with 2,4,5,2',4',5'-hexachlorobiphenyl co-treated with the compound co-treated with bisphenol A] results in increased expression of PTEN mRNA (PMID 28433925)
- [Streptozocin co-treated with the compound] results in decreased expression of PTF1A mRNA (PMID 31606821)
- [Tetrachlorodibenzodioxin co-treated with 2,4,5,2',4',5'-hexachlorobiphenyl co-treated with the compound co-treated with bisphenol A] results in decreased expression of PTGDS mRNA (PMID 28433925)
- [diethyl phthalate co-treated with the compound co-treated with diisononyl phthalate co-treated with Dibutyl Phthalate co-treated with diisobutyl phthalate co-treated with butylbenzyl phthalate] affects the expression of PTGER2 mRNA (PMID 39150890)
- Apigenin inhibits the reaction [the compound results in increased expression of PTGS2 mRNA] (PMID 35500696)
- Apigenin inhibits the reaction [the compound results in increased expression of PTGS2 protein] (PMID 35500696)
- [diethyl phthalate co-treated with the compound co-treated with diisononyl phthalate co-treated with Dibutyl Phthalate co-treated with diisobutyl phthalate co-treated with butylbenzyl phthalate] affects the expression of PTGS2 mRNA (PMID 39150890)
- ferrostatin-1 inhibits the reaction [the compound results in increased expression of PTGS2 mRNA] (PMID 36438553)
- [bisphenol A co-treated with the compound co-treated with diethyl phthalate co-treated with diisononyl phthalate co-treated with di-n-octyl phthalate co-treated with Dibutyl Phthalate co-treated with butylbenzyl phthalate co-treated with diisodecyl phthalate] results in decreased expression of PTK2 protein (PMID 37364641)
- [diethyl phthalate co-treated with the compound co-treated with diisononyl phthalate co-treated with Dibutyl Phthalate co-treated with diisobutyl phthalate co-treated with butylbenzyl phthalate] affects the expression of PTPN5 mRNA (PMID 39150890)
- [diethyl phthalate co-treated with the compound co-treated with diisononyl phthalate co-treated with Dibutyl Phthalate co-treated with diisobutyl phthalate co-treated with butylbenzyl phthalate] affects the expression of PTPRN mRNA (PMID 39150890)
- [Streptozocin co-treated with the compound] results in decreased expression of PTPRN2 mRNA (PMID 31606821)
- [diethyl phthalate co-treated with the compound co-treated with Dibutyl Phthalate co-treated with diisobutyl phthalate co-treated with diisononyl phthalate co-treated with butylbenzyl phthalate] results in decreased secretion of PTX3 protein (PMID 38954831)
- Lycopene inhibits the reaction [the compound results in increased expression of PYCARD mRNA] (PMID 36610486)
- Lycopene inhibits the reaction [the compound results in increased expression of PYCARD protein] (PMID 36610486)
- [Streptozocin co-treated with the compound] results in decreased expression of PYCR1 mRNA (PMID 31606821)
- the compound results in increased methylation of and results in decreased expression of PYGO1 mRNA (PMID 34120004)
- the compound results in increased methylation of and results in increased expression of PYGO2 mRNA (PMID 34120004)
- [Streptozocin co-treated with Dietary Fats co-treated with the compound] results in increased expression of PYY mRNA (PMID 33484791)
- [Streptozocin co-treated with the compound] results in decreased expression of PYY mRNA (PMID 31606821)
- [Streptozocin co-treated with the compound] results in decreased expression of RAB3B mRNA (PMID 31606821)
- the compound results in increased expression of and results in increased stability of and results in increased methylation of RAD51 mRNA (PMID 36423848)
- the compound results in increased expression of and results in increased stability of and results in increased methylation of RAD51D mRNA (PMID 36423848)
- [diethyl phthalate co-treated with the compound co-treated with diisononyl phthalate co-treated with Dibutyl Phthalate co-treated with diisobutyl phthalate co-treated with butylbenzyl phthalate] affects the expression of RALGDS mRNA (PMID 39150890)
- [diethyl phthalate co-treated with the compound co-treated with diisononyl phthalate co-treated with Dibutyl Phthalate co-treated with diisobutyl phthalate co-treated with butylbenzyl phthalate] affects the expression of RAMP1 mRNA (PMID 39150890)
- [Streptozocin co-treated with the compound] results in decreased expression of RAP1GAP2 mRNA (PMID 31606821)
- [diethyl phthalate co-treated with the compound co-treated with diisononyl phthalate co-treated with Dibutyl Phthalate co-treated with diisobutyl phthalate co-treated with butylbenzyl phthalate] affects the expression of RARG mRNA (PMID 39150890)
- [diethyl phthalate co-treated with the compound co-treated with Dibutyl Phthalate co-treated with diisobutyl phthalate co-treated with diisononyl phthalate co-treated with butylbenzyl phthalate] results in decreased secretion of RARRES2 protein (PMID 38954831)
- [diethyl phthalate co-treated with the compound co-treated with diisononyl phthalate co-treated with Dibutyl Phthalate co-treated with diisobutyl phthalate co-treated with butylbenzyl phthalate] affects the expression of RASGEF1B mRNA (PMID 39150890)
- [diethyl phthalate co-treated with the compound co-treated with diisononyl phthalate co-treated with Dibutyl Phthalate co-treated with diisobutyl phthalate co-treated with butylbenzyl phthalate] affects the expression of RASL11B mRNA (PMID 39150890)
- [diethyl phthalate co-treated with the compound co-treated with Dibutyl Phthalate co-treated with diisobutyl phthalate co-treated with diisononyl phthalate co-treated with butylbenzyl phthalate] results in decreased secretion of RBP4 protein (PMID 38954831)
- [Streptozocin co-treated with Dietary Fats co-treated with the compound] results in increased expression of RBPJL mRNA (PMID 33484791)
- [Streptozocin co-treated with the compound] results in decreased expression of RBPJL mRNA (PMID 31606821)
- [diethyl phthalate co-treated with the compound co-treated with diisononyl phthalate co-treated with Dibutyl Phthalate co-treated with diisobutyl phthalate co-treated with butylbenzyl phthalate] affects the expression of RBPMS mRNA (PMID 39150890)
- [diethyl phthalate co-treated with the compound co-treated with diisononyl phthalate co-treated with Dibutyl Phthalate co-treated with diisobutyl phthalate co-treated with butylbenzyl phthalate] affects the expression of RCAN2 mRNA (PMID 39150890)
- [Streptozocin co-treated with the compound] results in decreased expression of REG3B mRNA (PMID 31606821)
- 4-methyl-N1-(3-phenylpropyl)benzene-1,2-diamine inhibits the reaction [the compound results in increased phosphorylation of RELA protein] (PMID 36774801)
- Lycopene inhibits the reaction [the compound results in increased phosphorylation of RELA protein] (PMID 36583613)
- [diethyl phthalate co-treated with the compound co-treated with diisononyl phthalate co-treated with Dibutyl Phthalate co-treated with diisobutyl phthalate co-treated with butylbenzyl phthalate] affects the expression of RETSAT mRNA (PMID 39150890)
- [diethyl phthalate co-treated with the compound co-treated with diisononyl phthalate co-treated with Dibutyl Phthalate co-treated with diisobutyl phthalate co-treated with butylbenzyl phthalate] affects the expression of RGS2 mRNA (PMID 39150890)
- [diethyl phthalate co-treated with the compound co-treated with diisononyl phthalate co-treated with Dibutyl Phthalate co-treated with diisobutyl phthalate co-treated with butylbenzyl phthalate] affects the expression of RGS4 mRNA (PMID 39150890)
- [diethyl phthalate co-treated with the compound co-treated with diisononyl phthalate co-treated with Dibutyl Phthalate co-treated with diisobutyl phthalate co-treated with butylbenzyl phthalate] affects the expression of RHOX12 mRNA (PMID 39150890)
- [Streptozocin co-treated with the compound] results in decreased expression of RNASE1 mRNA (PMID 31606821)
- [diethyl phthalate co-treated with the compound co-treated with diisononyl phthalate co-treated with Dibutyl Phthalate co-treated with diisobutyl phthalate co-treated with butylbenzyl phthalate] affects the expression of RNF125 mRNA (PMID 39150890)

Compound: Diethylhexyl Phthalate (MeSH D004051)
